Adonitoxin
KEGG compound C08843
Also called: Adonitoxigenin 3-O-alpha-L-rhamnoside

Properties:
  Formula: C29H42O10
  Exact mass: 550.2778
  Mol weight: 550.64

Classification:
  Lipids > ST  Sterol lipids > ST01 Sterols > ST0112 Cardanolides and derivatives
  Phytochemical compounds > Terpenoids > Steroids > Cardanolide
  Glycosides > O-glycosides > Cardiac glycosides

Cross-references:
  CAS: 17651-61-5
  PubChem: 11036
  LIPIDMAPS: LMST01120020
  KNApSAcK: C00003599
  NIKKAJI: J9.105G
